Organism: Escherichia coli K-12 MG1655
General function: translational termination
Specific function: Forms part of the ribosomal stalk which helps the ribosome interact with GTP-bound translation factors.

## Gene Ontology
Function: cytosolic large ribosomal subunit; large ribosomal subunit rRNA binding; rRNA binding; stringent response; structural constituent of ribosome; translational termination

Protein: 50S ribosomal protein L11 (rplK, b3983, UniProt P0A7J7)